Ortholog: phosphatidylethanolamine/phosphatidyl-N-methylethanolamine N-methyltransferase
KEGG ortholog K00551
Symbol: PEMT
EC: 2.1.1.17, 2.1.1.71

[Reactions catalysed]
  S-Adenosyl-L-methionine + Phosphatidyl-N-dimethylethanolamine <=> S-Adenosyl-L-homocysteine + Phosphatidylcholine (R01320)
  S-Adenosyl-L-methionine + Phosphatidylethanolamine <=> S-Adenosyl-L-homocysteine + Phosphatidyl-N-methylethanolamine (R02056)
  S-Adenosyl-L-methionine + Phosphatidyl-N-methylethanolamine <=> S-Adenosyl-L-homocysteine + Phosphatidyl-N-dimethylethanolamine (R03424)

[Pathways]
  Glycerophospholipid metabolism (map00564)
  Metabolic pathways (map01100)
  Biosynthesis of secondary metabolites (map01110)

[Modules]
  Phosphatidylcholine (PC) biosynthesis, PE => PC (M00091)

[Functional classification]
  Enzymes > 2. Transferases > 2.1  Transferring one-carbon groups > 2.1.1  Methyltransferases > 2.1.1.17  phosphatidylethanolamine N-methyltransferase
  Enzymes > 2. Transferases > 2.1  Transferring one-carbon groups > 2.1.1  Methyltransferases > 2.1.1.71  phosphatidyl-N-methylethanolamine N-methyltransferase

[Genes in model organisms]
  Homo sapiens (human): PEMT
  Mus musculus (house mouse): Pemt
  Saccharomyces cerevisiae (budding yeast): OPI3
  Rattus norvegicus (rat): Pemt
  Danio rerio (zebrafish): pemt
  Schizosaccharomyces pombe (fission yeast): cho1

[Cross-references]
  GO: 0004608 0000773 0080101

[References]
  Walkey CJ et al. Identification of three novel cDNAs for human phosphatidylethanolamine N-methyltransferase and localization of the human gene on chromosome 17p11.2. Biochim Biophys Acta 1436:405-12 (1999) PMID:9989271
  Boumann HA et al. The yeast phospholipid N-methyltransferases catalyzing the synthesis of phosphatidylcholine preferentially convert di-C16:1 substrates both in vivo and in vitro. J Biol Chem 279:40314-9 (2004) doi:10.1074/jbc.M406517200
